Candidate Homo sapiens genes, from OCR of the figure and alias matching: TDG, DNMT3A, DNMT3B, DNMT1
Candidate Mus musculus genes, from OCR of the figure and alias matching: Tdg, oh, Dnmt3a, Dnmt3b, Dnmt1

Caption: A systemic representation of DNA methylation and demethylation. By means of the action of DNA methyltransferases, the methyl group is transferred to the 5th carbon in cytosine. Generally, DNA methylation is initiated by DNMT3A/3B (de novo pathway) and is maintained by DNMT1. Most gene expression is suppressed by DNA methylation, which contributes to the development of neurodegeneration. On the other hand, methylated cytosine turned into cytosine through an active/passive demethylation process. This cycle regulates the gene expression, while under certain environmental conditions, abnormality in this cycle may contribute to the development of neurodegenerative diseases.
Paper: DNA Methylation: A Promising Approach in Management of Alzheimer’s Disease and Other Neurodegenerative Disorders. Gagandeep Kaur, et al. Biology (Basel). 2022 Jan;11(1):90. PMC8773419, F1
Pathway figure: DNA Methylation: A Promising Approach in Management of Alzheimer’s Disease and Other Neurodegenerative Disorders
